Category: Neuroblastoma
Organism: Homo sapiens
Source: UniProt tissue, tissue

Members (17):
ARID3B, ASXL3, AURKA, CD38, CDK13, CNTN1, DUSP26, ENPP2, FGFR1, LINC01587, MYCNOS, PHLDA2, PHOX2B, TMSB15A, XRRA1, YLPM1, ZBTB48